Serine
Danio rerio, Comparative Toxicogenomics Database, MeSH D012694

Effects on cell and tissue processes:
- [bisphenol A affects amino acid metabolic process] which results in increased abundance of Serine, in Tissues (PMID 36152365)
- [bisphenol AF affects amino acid metabolic process] which results in increased abundance of Serine, in Tissues (PMID 36152365)
- [bisphenol F affects amino acid metabolic process] which results in increased abundance of Serine, in Tissues (PMID 36152365)
- [CNR1 protein affects methionine metabolic process] which results in decreased abundance of Serine, in Liver (PMID 26884397)
- [CNR2 protein affects methionine metabolic process] which results in decreased abundance of Serine, in Liver (PMID 26884397)
- [Tetracycline affects serine family amino acid metabolic process] which results in increased abundance of Serine, in Liver (PMID 32283355)
